References for The Streptomyces aureofaciens Phage Mu1/6 Holin (Mu1/6 Holin) Family (TC 1.E.28)
============================================================

Farkasovská, J. and A. Godány. (2008). The lysis system of the Streptomyces aureofaciens phage mu1/6. Curr. Microbiol. 57: 631-637.
Farkasovská, J., A. Godány, and C. Vlcek. (2004). Identification of a holin encoded by the Streptomyces aureofaciens phage micro1/6; functional analysis in Escherichia coli system. Folia Microbiol (Praha) 49: 679-684.